Aristolochic acid-induced cancer behavior in SV-HUC-1 cells
Aristolochic Acid Affects Upper Tract Urothelial Cancer Behavior through the MAPK Pathway. I-Hsuan Chen, et al. Molecules. 2019 Oct;24(20):3707. PMC6832650, F6

Aristolochic acid-induced cancer behavior in SV-HUC-1 cells. Based on the results of our study, the cancer behavior process caused by aristolochic acids is mediated by the ERK and p38 pathways.

Candidate Homo sapiens genes, from OCR of the figure and alias matching: MAPK1, MAPK3, PTK2, GRB2, MAPK8, MAPK9, MAPK10, MAP3K4, MMP2, MMP9, MAPK14, MAPK11, MAPK13, MAPK12, TIMP1, TIMP2
